Organism: Macrococcus caseolyticus JCSC5402
Source: RegPrecise 3
Regulator type: Transcription factor
Regulation mode: activator
Size: 2 genes in 1 operons
Method: comparative genomics reconstruction; positions are relative to the first gene's start codon

Regulated operons:
Operon hrtB-hrtA
  Site: GTTCATATT-(2)-GTTCATATT at -66 (score 10.1)
  hrtB (MCCL_0087): heme ABC transporter, permease protein
  hrtA (MCCL_0086): heme ABC transporter, ATP-binding protein

Regulon: HssR regulon
Biological process: Heme efflux
Effector: HssS, sensor histidine kinase (heme)
Regulator family: OmpR
Regulator locus tag: MCCL_0088
Regulog: HssR - Staphylococcaceae
